MNXR156229: CDP-ethanolamine: diacylglycerol ethanolamine phosphotransferase (16:1(9Z)/18:0)

Reaction: 1,2-Diacyl-sn-glycerol(16:1(9Z)/18:0) (MNXM1091523) + CDP-ethanolamine (MNXM1103456) = Phosphatidylethanolamine(16:1(9Z)/18:0) (MNXM1093857) + CMP (MNXM1103302)
Not balanced or not checked.

The same reaction in each source database:
- BiGG ETHAPT_HDE_STC_c (CDP-ethanolamine: diacylglycerol ethanolamine phosphotransferase (16:1(9Z)/18:0)): CMP C9H12N3O8P + H+ + Phosphatidylethanolamine(16:1(9Z)/18:0) = CDPethanolamine C11H19N4O11P2 + 1,2-Diacyl-sn-glycerol(16:1(9Z)/18:0)
